1,3-propanediol biosynthesis (engineered)

12 reactions in ModelSEED biochemistry, ordered through shared intermediates.

1. sn-glycerol-3-phosphate phosphohydrolase (rxn00610): H2O + Glycerol-3-phosphate => Phosphate + Glycerol. EC 3.1.3.21; dG'0 -3.2 +/- 0.5 kcal/mol (eQuilibrator)
2. glycerol hydro-lyase (3-hydroxypropanal-forming) (rxn00768): Glycerol => H2O + 3-Hydroxypropanal. EC 4.2.1.30; dG'0 -7.0 +/- 0.6 kcal/mol (eQuilibrator)
3. RXN0-6487.c (rxn26410): NADPH + H+ + 3-Hydroxypropanal <=> NADP + 1,3-Propanediol. EC 1.1.1.-; dG'0 -6.9 +/- 0.3 kcal/mol (eQuilibrator)
4. sn-Glycerol-3-phosphate:NAD+ 2-oxidoreductase (rxn00611): NAD + Glycerol-3-phosphate <=> NADH + H+ + Glycerone-phosphate. EC 1.1.1.8, 1.1.1.94; dG'0 5.6 +/- 1.0 kcal/mol (openTECR)
5. beta-D-fructose-1,6-bisphosphate D-glyceraldehyde-3-phosphate-lyase (glycerone-phosphate-forming) (rxn15116): beta-D-Fructose 1,6-bisphosphate <=> Glycerone-phosphate + Glyceraldehyde3-phosphate. EC 4.1.2.13; dG'0 5.6 +/- 0.5 kcal/mol (openTECR)
6. ATP:beta-D-glucose 6-phosphotransferase (rxn01169): ATP + beta-D-Glucose <=> ADP + H+ + beta-D-Glucose 6-phosphate. EC 2.7.1.1, 2.7.1.2; dG'0 -3.3 +/- 0.3 kcal/mol (openTECR)
7. beta-D-Glucose 6-phosphate ketol-isomerase (rxn02380): beta-D-Glucose 6-phosphate <=> D-fructose-6-phosphate. EC 5.3.1.9; dG'0 0.7 +/- 0.3 kcal/mol (openTECR)
8. ATP:D-glucose 6-phosphotransferase (rxn00216): ATP + D-Glucose <=> ADP + H+ + D-glucose-6-phosphate. EC 2.7.1.1, 2.7.1.2; dG'0 -3.3 +/- 0.3 kcal/mol (openTECR)
9. Glucose 6 Phosphate Isomerase (rxn33838): D-glucose-6-phosphate <=> beta-D-Fructose 6-phosphate. EC 5.3.1.9; dG'0 0.7 +/- 0.3 kcal/mol (openTECR)
10. ATP:D-fructose-6-phosphate 1-phosphotransferase (rxn15493): ATP + beta-D-Fructose 6-phosphate <=> ADP + H+ + beta-D-Fructose 1,6-bisphosphate. EC 2.7.1.11; dG'0 -4.7 +/- 0.7 kcal/mol (openTECR)
11. D-glucose transport in via proton symport (rxn05573): D-Glucose [outside] + H+ [outside] <=> D-Glucose [inside] + H+ [inside]
12. glucose-6-phosphate isomerase (rxn20522): beta-D-Glucose 6-phosphate <=> beta-D-Fructose 6-phosphate. EC 5.3.1.9; dG'0 0.7 +/- 0.3 kcal/mol (openTECR)

Classes: Fermentation to Alcohols; ; Generation of Precursor Metabolite and Energy

Contains: D-sorbitol biosynthesis I